Text mining of the figure suggests these Homo sapiens genes: BDNF, CEBPB, FTO, EGR1, EGR2, FOS

Caption: In silico analysis and gene expression studies suggests functional coupling between FTO and the BDNF/NTRK2-signalling pathway. Ablation of C/EBPs has been shown to reduce the expression of transcription factors Egr1, Egr2 (early growth response protein 1 and 2) and Fos (proto-oncogene c-Fos) following BDNF exposure in cultured neuronal cells [,] linking BDNF-NTRK2 to gene transcription via C/EBPs. C/EBPβ is a substrate for phosphorylation by MAPK, one of three downstream pathways of BDNF-NTRK2 signalling [,]. C/EBPs mediate the immediate early gene response of NTRK2-signalling. Recent findings by Wu et al. suggest FTO to attenuate epigenetic control of gene regulation via methylation of CpG-sites in C/EBPβ response elements (CEBPREs) []. In silico analysis, as well as expression studies, point to a functional coupling between FTO and the BDNF/NTRK2-signalling pathway, potentially mediated by the increased binding of C/EBPβ methylated response elements
Paper: Functional coupling analysis suggests link between the obesity gene FTO and the BDNF-NTRK2 signaling pathway. Mathias Rask-Andersen, et al. BMC Neurosci. 2011;12:117-117. PMC3248879, F4
Pathway figure: In silico analysis and gene expression studies suggests functional coupling between FTO and the BDNF/NTRK2-signalling pathway
